Published model iMO1056: Pyridoxine Metabolism
Organism: Pseudomonas aeruginosa PAO1
1 reaction and 1 gene.
The model file names no subsystems; reactions are grouped by the subsystem or pathway that their identifiers have in BiGG, VMH, KEGG or MetaCyc, so a group may be only a fragment of its pathway.

- 2 H2O + Ammonium + 0.5 O2 + Pyridoxal <-> 2 Hydrogen peroxide + H+ + Pyridoxamine in the cytosol. pyridoxal oxidase (EC 1.4.3.5), encoded by pdxH.